A lipid-related gene of Caenorhabditis elegans (LIPID MAPS Proteome Database).

EC Number: 2.3.1.51
Catalytic Activity: Acyl-CoA + 1-acyl-sn-glycerol 3-phosphate = CoA + 1,2-diacyl-sn-glycerol 3-phosphate.
Function: Converts lysophosphatidic acid (LPA) into phosphatidic acid by incorporating an acyl moiety at the sn-2 position of the glycerol backbone
Function: Converts lysophosphatidic acid (LPA) into phosphatidic acid by incorporating an acyl moiety at the sn-2 position of the glycerol backbone. {ECO:0000250}.
Pathway: Phospholipid metabolism; CDP-diacylglycerol biosynthesis; CDP-diacylglycerol from sn-glycerol 3-phosphate: step 2/3.
Similarity: Belongs to the 1-acyl-sn-glycerol-3-phosphate acyltransferase family
Similarity: Belongs to the 1-acyl-sn-glycerol-3-phosphate acyltransferase family. {ECO:0000305}.
Subcellular Location: Membrane {ECO:0000305}; Multi-pass membrane protein {ECO:0000305}.
Subcellular Location: Membrane ; Multi-pass membrane protein .
KEGG pathways: Glycerolipid metabolism; Glycerophospholipid metabolism; Metabolic pathways; Triacylglycerol biosynthesis
Reactome pathways: Fatty acid, triacylglycerol, and ketone body metabolism; Glycerophospholipid biosynthesis; Metabolism; Metabolism of lipids and lipoproteins; Phospholipid metabolism; Synthesis of PA; Triglyceride Biosynthesis
GO function: 1-acylglycerol-3-phosphate O-acyltransferase activity (IEA)
GO process: CDP-diacylglycerol biosynthetic process (IEA)
GO component: integral component of membrane (IEA)
Domains: 1-acyl-sn-glycerol-3-phosphate acyltransferase; Phospholipid/glycerol acyltransferase

Together, these records describe acl-1, Protein ACL-1 (Caenorhabditis elegans).